Category: Non-enzymatic BRD containing proteins
Organism: Homo sapiens
Source: scConnect, family

Members (24):
1. BAZ1A, BAZ1B, BAZ2A, BAZ2B, BPTF, BRDT, BRPF1, BRPF3, BRWD1, BRWD3, CECR2, CREBBP, EP300, PBRM1, PHIP, SMARCA2, SMARCA4, SP100, SP110, SP140, SP140L, TRIM66, ZMYND11, ZMYND8